Ucp2 (MGI:MGI:109354)
GO-CAM causal activity model. Organism: Mus musculus.

Annotated activities:
- Ucp2 acts causally upstream of or within negative regulation of neuron apoptotic process [PMID 22956852]
Other statements:
- Ucp2 (located in mitochondrion (part of brain)) [PMID 14651853]
- Ucp2 (located in mitochondrion (part of liver)) [PMID 14651853]
- Ucp2 (located in mitochondrion (part of metanephros)) [PMID 14651853]
- Ucp2 (located in mitochondrion) [PMID 18614015]